Ursodiol (cpd04945) in ModelSEED biochemistry

formula C24H39O4, charge -1, mass 391.0; SMILES C[C@H](CCC(=O)[O-])[C@H]1CC[C@H]2[C@@H]3[C@@H](O)C[C@@H]4C[C@H](O)CC[C@]4(C)[C@H]3CC[C@]12C; InChIKey RUDATBOHQWOJDD-UZVSRGJWSA-M

Synonyms: (3alpha,5beta,7beta)-3,7-dihydroxycholan-24-oate; 3alpha,7beta-Dihydroxy-5beta-cholan-24-oic acid; 3alpha,7beta-dihydroxy-5beta-cholan-24-oate; UDCA; Ursodeoxycholate; Ursodeoxycholic acid; ursodeoxycholate; ursodeoxycholic Acid

KEGG C07880; MetaCyc CPD-10534; ChEBI 78604

Formed in:
- H2O + Tauroursodeoxycholic acid <=> Taurine + Ursodiol (rxn60224)
Consumed in:
- NADP + Ursodiol <=> NADPH + H+ + 3alpha-hydroxy-7-oxo-5beta-cholan-24-oate (rxn45750)
- NAD + Ursodiol <=> NADH + H+ + 3alpha-hydroxy-7-oxo-5beta-cholan-24-oate (rxn51478)
- O2 + Ursodiol + reduced [NADPH--hemoprotein reductase] <=> H2O + H+ + beta-Muricholate + oxidized [NADPH--hemoprotein reductase] (rxn53152)
- Ursodiol + Deoxycholoyl-CoA <=> Deoxycholate + Ursodeoxycholoyl-CoA (rxn53569)
- Ursodiol + lithocholoyl-CoA <=> Lithocholate + Ursodeoxycholoyl-CoA (rxn53570)
- Ursodiol + allodeoxycholoyl-CoA <=> Allodeoxycholate + Ursodeoxycholoyl-CoA (rxn53571)
- ATP + CoA + Ursodiol <=> PPi + AMP + Ursodeoxycholoyl-CoA (rxn60388)